Organism: Mus musculus
Source: iPTMnet
Note: the organism is that of the substrates

Substrates (phosphorylation sites) (3):
- Sirt1 (sirtuin 1): T522 (UniProt); PMID 20167603
- Cry2 (cryptochrome circadian regulator 2): S557 (UniProt); PMID 11875063
- Sf3b1 (splicing factor 3b, subunit 1): T434 (UniProt); PMID 18938227

Enzyme: DYRK1A
